GATA4: innate immunity interactions
Curated in InnateDB. Organism: Homo sapiens.

- GATA4 physically associates with CTNNA3 promoter (physical association). electrophoretic mobility supershift assay, cardiac muscle cell, cardic muscle, PMID 15302915